a 1-O-(1Z-alkenyl)-sn-glycero-3-phosphocholine + acetyl-CoA = 1-O-(1Z)-alkenyl-2-acetyl-sn-glycero-3-phosphocholine + CoA
Rhea reaction RHEA:37711

Participants:
- a 1-O-(1Z-alkenyl)-sn-glycero-3-phosphocholine [1-(Z)-alk-1-enyl-sn-glycero-3-phosphocholine]: CHEBI:77287; formula C10H21NO6PR, charge 0; SMILES */C=C\OC[C@@H](O)COP(=O)([O-])OCC[N+](C)(C)C
- acetyl-CoA [acetyl-CoA(4−)]: CHEBI:57288; formula C23H34N7O17P3S, charge -4; SMILES CC(=O)SCCNC(=O)CCNC(=O)[C@H](O)C(C)(C)COP(=O)([O-])OP(=O)([O-])OC[C@H]1O[C@@H](n2cnc3c(N)ncnc32)[C@H](O)[C@@H]1OP(=O)([O-])[O-]
- 1-O-(1Z)-alkenyl-2-acetyl-sn-glycero-3-phosphocholine [1-(1Z)-alkenyl-2-acetyl-sn-glycero-3-phosphocholine]: CHEBI:78566; formula C12H23NO7PR, charge 0; SMILES */C=C\OC[C@H](COP(=O)([O-])OCC[N+](C)(C)C)OC(C)=O
- CoA [coenzyme A(4−)]: CHEBI:57287; formula C21H32N7O16P3S, charge -4; SMILES CC(C)(COP(=O)([O-])OP(=O)([O-])OC[C@H]1O[C@@H](n2cnc3c(N)ncnc32)[C@H](O)[C@@H]1OP(=O)([O-])[O-])[C@@H](O)C(=O)NCCC(=O)NCCS
Reaction SMILES (left to right): */C=C\OC[C@@H](O)COP(=O)([O-])OCC[N+](C)(C)C.CC(=O)SCCNC(=O)CCNC(=O)[C@H](O)C(C)(C)COP(=O)([O-])OP(=O)([O-])OC[C@H]1O[C@@H](N2C=NC3=C2N=CN=C3N)[C@H](O)[C@@H]1OP(=O)([O-])[O-]>>*/C=C\OC[C@H](COP(=O)([O-])OCC[N+](C)(C)C)OC(C)=O.CC(C)(COP(=O)([O-])OP(=O)([O-])OC[C@H]1O[C@@H](N2C=NC3=C2N=CN=C3N)[C@H](O)[C@@H]1OP(=O)([O-])[O-])[C@@H](O)C(=O)NCCC(=O)NCCS
Status: approved, chemically balanced.
Gene Ontology function: GO:0047159 plasmalogen synthase activity
Specific form of: a 1-O-(1Z-alkenyl)-sn-glycero-3-phosphocholine + an acyl-CoA = a 1-O-(1Z-alkenyl)-2-acyl-sn-glycero-3-phosphocholine + CoA (RHEA:10344)

Enzymes curated in Swiss-Prot (4 proteins, 4 organisms):
- Mus musculus (Mouse): Lpcat2, Lysophosphatidylcholine acyltransferase 2 (Q8BYI6; physiological direction left-to-right; experimental; PMID:17182612)
- Danio rerio (Zebrafish) (Brachydanio rerio): lpcat2, Lysophosphatidylcholine acyltransferase 2 (Q502J0; physiological direction left-to-right; by similarity)
- Homo sapiens (Human): LPCAT2, Lysophosphatidylcholine acyltransferase 2 (Q7L5N7; physiological direction left-to-right; by similarity)
- Rattus norvegicus (Rat): Lpcat2, Lysophosphatidylcholine acyltransferase 2 (P0C1Q3; physiological direction left-to-right; by similarity)

Literature: PMID:17182612
